Caption: Cluster diagram showing the miRNA–target gene–pathway regulatory network, as predicted by our in silico analysis. miRNAs are represented by light green ellipses, target genes by light blue rectangles, and metabolic and immune response pathways by peach squares. The complex network illustrates how miRNAs regulate pathways through multiple genes, with crosstalk between pathways
Paper: In Silico Analysis of Possible microRNAs Involved in the Pathogenesis of White-Nose Syndrome in Myotis lucifugus. Anouska Agarwal, et al. Int J Mol Sci. 2025 Sep;26(17). PMC12427802, F1
Pathway figure: Cluster diagram showing the miRNA–target gene–pathway regulatory network, as predicted by our in silico analysis
